MNXR122627: reaction in the MetaNetX namespace

Reaction: (indol-3-yl)acetate (MNXM383) + a D-glucoside (MNXM731052) = N-beta-D-glucosyl-(indol-3-yl)acetate (MNXM8731) + a non glucosylated D-glucose acceptor (MNXM96067)
Not balanced or not checked.
EC numbers: 2.4.1

The same reaction in each source database:
- MetaCyc RXN-9076: (indol-3-yl)acetate + a glucosylated D-glucose acceptor => N-beta-D-glucosyl-(indol-3-yl)acetate + a non glucosylated D-glucose acceptor
